Reaction: octadecanoyl-CoA (MNXM1104352) + CO2 (MNXM13) + 2 NADP(+) (MNXM5) + CoA (MNXM727276) + H2O (WATER) = malonyl-CoA (MNXM1106093) + hexadecanoyl-CoA (MNXM1106160) + 3 H(+) (MNXM1) + 2 NADPH (MNXM738702)
Mass and charge balanced.

The same reaction in each source database:
- BiGG: CO2 CO2 + Coenzyme A + H2O H2O + 2 Nicotinamide adenine dinucleotide phosphate + Stearoyl-CoA (n-C18:0CoA) = 3 H+ + Malonyl CoA C24H33N7O19P3S + 2 Nicotinamide adenine dinucleotide phosphate - reduced + Palmitoyl-CoA (n-C16:0CoA)
- ModelSEED: 2 NADPH + 3 H+ + Malonyl-CoA + Palmitoyl-CoA = H2O + 2 NADP + CoA + CO2 + strcoa
- VMH: 3 h + 2 Nicotinamide adenine dinucleotide phosphate - reduced + Palmitoyl-CoA (n-C16:0CoA) + Malonyl-CoA => Water + 2 Nicotinamide adenine dinucleotide phosphate + Carbon dioxide + Coenzyme A + Stearoyl-CoA (n-C18:0CoA)

Names: Fatty acyl CoA synthase n C180CoA; fatty-acyl-CoA synthase (n-C18:0CoA); FAS180COA; fatty-acyl-CoA synthase system
EC numbers: 2.3.1.86 (fatty-acyl-CoA synthase system)
Source identifiers: BiGG FAS180COA, ModelSEED rxn09427, VMH FAS180COA
MetaNetX MNXR191063
